Tchp (MGI:MGI:1925082)
Organism: Mus musculus
Type: Gene Ontology causal activity model

Annotated activities:
- Tchp has no recorded molecular function [GO_REF:0000015]
Other statements:
- Tchp (located in desmosome (part of enterocyte of epithelium of small intestine; part of small intestine epithelium)) [PMID 21325031]
- Tchp (located in keratin filament (part of enterocyte of epithelium of small intestine; part of small intestine epithelium)) [PMID 21325031]
- Tchp (part of ciliary transition fiber (part of fibroblast)) [PMID 24947469]